Reaction: 1-(5Z,8Z,11Z,14Z,17Z)-Eicosapentaenoyl-sn-glycerol-3-phosphate + (9Z,12Z,15Z)-octadecatrienoate = 1-5,8,11,14,17-eicosapentaenoyl-2-9,12,15-octadecatrienoyl-sn-glycerol-3-phosphate + H2O
Not balanced or not checked.

The same reaction in each source database:
- BiGG: H+ + Alpha-Linolenic acid, C18:3, n-3 + 1-(5Z,8Z,11Z,14Z,17Z)-Eicosapentaenoyl-sn-glycerol-3-phosphate = H2O H2O + 1-5,8,11,14,17-eicosapentaenoyl-2-9,12,15-octadecatrienoyl-sn-glycerol-3-phosphate

Names: Phospholipase A2 (20:5(5Z,8Z,11Z,14Z,17Z)/18:3(9Z,12Z,15Z)) (PA)

Source identifiers: BiGG PLA2PA_EPA_ALNA_c
MetaNetX MNXR160837
